Oxidative phosphorylation in Cyprinus carpio (Common carp)

Class: Energy metabolism

Member: Cytochrome c oxidase subunit 6A, mitochondrial, UniProt O13082
  Location: Mitochondrion inner membrane; Single-pass membrane protein
  Function: Component of the cytochrome c oxidase, the last enzyme in the mitochondrial electron transport chain which drives oxidative phosphorylation. The respiratory chain contains 3 multisubunit complexes succinate dehydrogenase (complex II, CII), ubiquinol-cytochrome c oxidoreductase (cytochrome b-c1 complex, complex III, CIII) and cytochrome c oxidase (complex IV, CIV), that cooperate to transfer electrons derived from NADH and succinate to molecular oxygen, creating an electrochemical gradient over the inner membrane that drives transmembrane transport and the ATP synthase. Cytochrome c oxidase is the component of the respiratory chain that catalyzes the reduction of oxygen to water. Electrons originating from reduced cytochrome c in the intermembrane space (IMS) are transferred via the dinuclear copper A center (CU(A)) of subunit 2 and heme A of subunit 1 to the active site in subunit 1, a binuclear center (BNC) formed by heme A3 and copper B (CU(B)). The BNC reduces molecular oxygen to 2 water molecules unsing 4 electrons from cytochrome c in the IMS and 4 protons from the mitochondrial matrix.
  Evidence for the pathway: by similarity
Member: Cytochrome c oxidase subunit 1, gene mt-co1, UniProt P24985, EC 7.1.1.9
  4 Fe(II)-[cytochrome c] + O2 + 8 H(+)(in) => 4 Fe(III)-[cytochrome c] + 2 H2O + 4 H(+)(out) [RHEA:11436]
  Cofactors: heme, Cu cation
  Location: Mitochondrion inner membrane; Multi-pass membrane protein
  Function: Component of the cytochrome c oxidase, the last enzyme in the mitochondrial electron transport chain which drives oxidative phosphorylation. The respiratory chain contains 3 multisubunit complexes succinate dehydrogenase (complex II, CII), ubiquinol-cytochrome c oxidoreductase (cytochrome b-c1 complex, complex III, CIII) and cytochrome c oxidase (complex IV, CIV), that cooperate to transfer electrons derived from NADH and succinate to molecular oxygen, creating an electrochemical gradient over the inner membrane that drives transmembrane transport and the ATP synthase. Cytochrome c oxidase is the component of the respiratory chain that catalyzes the reduction of oxygen to water. Electrons originating from reduced cytochrome c in the intermembrane space (IMS) are transferred via the dinuclear copper A center (CU(A)) of subunit 2 and heme A of subunit 1 to the active site in subunit 1, a binuclear center (BNC) formed by heme A3 and copper B (CU(B)). The BNC reduces molecular oxygen to 2 water molecules using 4 electrons from cytochrome c in the IMS and 4 protons from the mitochondrial matrix.
  Evidence for the pathway: by similarity
